Glycerophospholipid metabolism in Stenotrophomonas maltophilia (strain K279a)

Class: Membrane lipid metabolism

Member: Glycerol-3-phosphate dehydrogenase [NAD(P)+], gene gpsA (Smlt0172), UniProt B2FHD8, EC 1.1.1.94
  dihydroxyacetone phosphate + NADH + H(+) => sn-glycerol 3-phosphate + NAD(+) [RHEA:11092]
  dihydroxyacetone phosphate + NADPH + H(+) => sn-glycerol 3-phosphate + NADP(+) [RHEA:11096]
  Location: Cytoplasm
  Evidence for the pathway: by sequence model
